# NH(3)-dependent NAD(+) synthetase (nadE, b1740, UniProt P18843); also called Nicotinamide adenine dinucleotide synthetase, NADS, Nitrogen regulatory protein

Organism: Escherichia coli K-12 MG1655
EC: 6.3.1.5
General function: Involved in NAD+ synthase (glutamine-hydrolyzing) activity
Specific function: Catalyzes a key step in NAD biosynthesis, transforming deamido-NAD into NAD by a two-step reaction

## Metabolites
Adenosine monophosphate; Adenosine triphosphate; Ammonia; Ammonium; Hydrogen ion; L-Glutamate; L-Glutamine; NAD; Nicotinic acid adenine dinucleotide; Pyrophosphate; Water

## Gene Ontology
Function: adenyl nucleotide binding; adenyl ribonucleotide binding; ATP binding; binding; carbon-nitrogen ligase activity, with glutamine as amido-N-donor; catalytic activity; ligase activity; ligase activity, forming carbon-nitrogen bonds; NAD+ synthase (glutamine-hydrolyzing) activity; nucleoside binding; purine nucleoside binding
Process: cellular metabolic process; coenzyme biosynthetic process; coenzyme metabolic process; cofactor metabolic process; metabolic process; NAD biosynthetic process; nicotinamide nucleotide biosynthetic process; pyridine nucleotide biosynthetic process

## References
PMID 9097039, PMID 3025172, PMID 9278503, PMID 16738553, PMID 15699042, PMID 9298646, PMID 1512214, PMID 8195100